Curated chemical-gene interactions, Comparative Toxicogenomics Database (part 10 of 12)
Organism: Rattus norvegicus

- [bisphenol A co-treated with the compound] results in increased expression of TMF1 mRNA (PMID 26496021)
- [bisphenol A co-treated with the compound] results in decreased expression of TMPRSS11B mRNA (PMID 26496021)
- Carbonyl Cyanide m-Chlorophenyl Hydrazone inhibits the reaction [the compound results in increased expression of TNF mRNA] (PMID 24658017)
- cinnamaldehyde inhibits the reaction [the compound results in increased expression of TNF protein] (PMID 32628957)
- dapoxetine inhibits the reaction [the compound results in increased expression of TNF protein] (PMID 27687055)
- [estradiol 3-benzoate co-treated with [the compound co-treated with Estradiol]] results in increased expression of TNF mRNA (PMID 32741896)
- Finasteride inhibits the reaction [the compound results in increased expression of TNF protein] (PMID 27687055)
- Flutamide inhibits the reaction [the compound results in increased expression of TNF mRNA] (PMID 24658017)
- Losartan inhibits the reaction [the compound results in increased expression of TNF protein] (PMID 25673179)
- Probenecid inhibits the reaction [the compound results in increased expression of TNF protein] (PMID 37352135)
- tetrakis(N-methyl-4-pyridiniumyl)porphine manganese(III) complex inhibits the reaction [the compound results in increased expression of TNF mRNA] (PMID 24658017)
- [estradiol 3-benzoate co-treated with [the compound co-treated with Estradiol]] results in increased expression of TNFAIP2 mRNA (PMID 32741896)
- [estradiol 3-benzoate co-treated with [the compound co-treated with Estradiol]] results in increased expression of TNFAIP8L3 mRNA (PMID 32741896)
- [estradiol 3-benzoate co-treated with [the compound co-treated with Estradiol]] results in increased expression of TNFRSF14 mRNA (PMID 32741896)
- [estradiol 3-benzoate co-treated with [the compound co-treated with Estradiol]] results in increased expression of TNFRSF18 mRNA (PMID 32741896)
- [Estradiol co-treated with the compound] results in increased expression of TNFRSF1A mRNA (PMID 11375906)
- [estradiol 3-benzoate co-treated with [the compound co-treated with Estradiol]] results in increased expression of TNFRSF1B mRNA (PMID 32741896)
- the compound inhibits the reaction [Dexamethasone results in decreased expression of TNFSF11 mRNA] (PMID 20032058)
- [estradiol 3-benzoate co-treated with [the compound co-treated with Estradiol]] results in increased expression of TNFSF13B mRNA (PMID 32741896)
- [bisphenol A co-treated with the compound] results in decreased expression of TNFSF15 mRNA (PMID 26496021)
- [bisphenol A co-treated with the compound] results in decreased expression of TNFSF4 mRNA (PMID 26496021)
- [estradiol 3-benzoate co-treated with [the compound co-treated with Estradiol]] results in increased expression of TNFSF9 mRNA (PMID 32741896)
- [estradiol 3-benzoate co-treated with [the compound co-treated with Estradiol]] results in increased expression of TNIP3 mRNA (PMID 32741896)
- [bisphenol A co-treated with the compound] results in decreased expression of TOP1 mRNA (PMID 26496021)
- [estradiol 3-benzoate co-treated with [the compound co-treated with Estradiol]] results in increased expression of TOP2A mRNA (PMID 32741896)
- [bisphenol A co-treated with the compound] results in increased expression of TOR1B mRNA (PMID 26496021)
- chrysin inhibits the reaction [the compound results in decreased expression of TP53 mRNA] (PMID 29247772)
- [bisphenol A co-treated with the compound] results in decreased expression of TP53INP1 mRNA (PMID 26496021)
- [estradiol 3-benzoate co-treated with [the compound co-treated with Estradiol]] results in increased expression of TPRG1 mRNA (PMID 32741896)
- [estradiol 3-benzoate co-treated with [the compound co-treated with Estradiol]] results in increased expression of TRAF3IP3 mRNA (PMID 32741896)
- Estradiol promotes the reaction [the compound inhibits the reaction [Corticosterone results in increased ubiquitination of TRAF6 protein]] (PMID 29625166)
- the compound inhibits the reaction [Corticosterone results in increased ubiquitination of TRAF6 protein] (PMID 29625166)
- the compound promotes the reaction [Estradiol inhibits the reaction [Corticosterone results in increased expression of and results in increased ubiquitination of TRAF6 protein]] (PMID 29625166)
- [estradiol 3-benzoate co-treated with [the compound co-treated with Estradiol]] results in increased expression of TREM3 mRNA (PMID 32741896)
- [estradiol 3-benzoate co-treated with [the compound co-treated with Estradiol]] results in increased expression of TREML4 mRNA (PMID 32741896)
- [estradiol 3-benzoate co-treated with [the compound co-treated with Estradiol]] results in increased expression of TRIM15 mRNA (PMID 32741896)
- [estradiol 3-benzoate co-treated with [the compound co-treated with Estradiol]] results in increased expression of TRIM30D mRNA (PMID 32741896)
- [estradiol 3-benzoate co-treated with [the compound co-treated with Estradiol]] results in increased expression of TRIM6 mRNA (PMID 32741896)
- [estradiol 3-benzoate co-treated with [the compound co-treated with Estradiol]] results in decreased expression of TRIM63 mRNA (PMID 32741896)
- the compound inhibits the reaction [Dexamethasone results in increased expression of TRIM63 mRNA] (PMID 20032058)
- the compound inhibits the reaction [Methylprednisolone results in increased expression of TRIM63 protein] (PMID 21931329)
- the compound inhibits the reaction [the compound deficiency results in increased expression of TRIM63 mRNA] (PMID 19926828)
- [estradiol 3-benzoate co-treated with [the compound co-treated with Estradiol]] results in increased expression of TROAP mRNA (PMID 32741896)
- [estradiol 3-benzoate co-treated with [the compound co-treated with Estradiol]] results in increased expression of TRPC3 mRNA (PMID 32741896)
- [the compound co-treated with Estradiol] results in increased expression of TRPC4 mRNA (PMID 32741896)
- the compound inhibits the reaction [Dexamethasone results in decreased expression of TRPV2 mRNA] (PMID 20032058)
- [estradiol 3-benzoate co-treated with [the compound co-treated with Estradiol]] results in increased expression of TSPAN32 mRNA (PMID 32741896)
- [bisphenol A co-treated with the compound] results in increased expression of TST mRNA (PMID 26496021)
- [bisphenol A co-treated with the compound] results in decreased expression of TTC4 mRNA (PMID 26496021)
- [bisphenol A co-treated with the compound] results in decreased expression of TTK mRNA (PMID 26496021)
- [estradiol 3-benzoate co-treated with [the compound co-treated with Estradiol]] results in decreased expression of TTLL6 mRNA (PMID 32741896)
- [bisphenol A co-treated with the compound] results in increased expression of TUBA1A mRNA (PMID 26496021)
- [estradiol 3-benzoate co-treated with [the compound co-treated with Estradiol]] results in decreased expression of TUBA8 mRNA (PMID 32741896)
- [estradiol 3-benzoate co-treated with [the compound co-treated with Estradiol]] results in increased expression of TUBB2B mRNA (PMID 32741896)
- Finasteride inhibits the reaction [the compound results in increased expression of TWIST1 mRNA] (PMID 27866977)
- [Methylnitrosourea co-treated with the compound] results in increased expression of TWIST1 mRNA (PMID 25164625)
- Qing Ye Dan inhibits the reaction [the compound results in increased expression of TWIST1 mRNA] (PMID 27866977)
- Quercetin inhibits the reaction [[Methylnitrosourea co-treated with the compound] results in increased expression of TWIST1 mRNA] (PMID 25164625)
- swertiamarin inhibits the reaction [the compound results in increased expression of TWIST1 mRNA] (PMID 27866977)
- [estradiol 3-benzoate co-treated with [the compound co-treated with Estradiol]] results in increased expression of TYROBP mRNA (PMID 32741896)
- [estradiol 3-benzoate co-treated with [the compound co-treated with Estradiol]] results in increased expression of UBA7 mRNA (PMID 32741896)
- [estradiol 3-benzoate co-treated with [the compound co-treated with Estradiol]] results in increased expression of UBASH3B mRNA (PMID 32741896)
- [bisphenol A co-treated with the compound] results in increased expression of UBC mRNA (PMID 26496021)
- [estradiol 3-benzoate co-treated with [the compound co-treated with Estradiol]] results in increased expression of UBD mRNA (PMID 32741896)
- [estradiol 3-benzoate co-treated with [the compound co-treated with Estradiol]] results in increased expression of UBE2C mRNA (PMID 32741896)
- [bisphenol A co-treated with the compound] results in decreased expression of UBE2D1 mRNA (PMID 26496021)
- the compound inhibits the reaction [Dexamethasone results in increased expression of UBE2J1 mRNA] (PMID 20032058)
- [estradiol 3-benzoate co-treated with [the compound co-treated with Estradiol]] results in increased expression of UBE2L6 mRNA (PMID 32741896)
- [bisphenol A co-treated with the compound] results in increased expression of UBL5 mRNA (PMID 26496021)
- [estradiol 3-benzoate co-treated with [the compound co-treated with Estradiol]] results in increased expression of UGT1A6 mRNA (PMID 32741896)
- [bisphenol A co-treated with the compound] results in increased expression of UGT1A9 mRNA (PMID 26496021)
- [estradiol 3-benzoate co-treated with [the compound co-treated with Estradiol]] results in decreased expression of UGT2A1 mRNA (PMID 32741896)
- UGT2B1 protein results in increased glucuronidation of the compound (PMID 11836149, 8302279)
- [bisphenol A co-treated with the compound] results in increased expression of UGT2B10 mRNA (PMID 26496021)
- [estradiol 3-benzoate co-treated with [the compound co-treated with Estradiol]] results in decreased expression of UGT2B10 mRNA (PMID 32741896)
- UGT2B3 protein results in increased glucuronidation of the compound (PMID 16006569)
- [bisphenol A co-treated with the compound] results in increased expression of UGT2B34L1 mRNA (PMID 26496021)
- [estradiol 3-benzoate co-treated with [the compound co-treated with Estradiol]] results in decreased expression of UGT2B34L1 mRNA (PMID 32741896)
- [the compound co-treated with Estradiol] results in increased expression of UNC5A mRNA (PMID 32741896)
- [estradiol 3-benzoate co-treated with [the compound co-treated with Estradiol]] results in increased expression of UNC5CL mRNA (PMID 32741896)
- [estradiol 3-benzoate co-treated with [the compound co-treated with Estradiol]] results in decreased expression of UPK1A mRNA (PMID 32741896)
- [bisphenol A co-treated with the compound] results in increased expression of UROD mRNA (PMID 26496021)
- [estradiol 3-benzoate co-treated with [the compound co-treated with Estradiol]] results in increased expression of USP18 mRNA (PMID 32741896)
- the compound inhibits the reaction [Dexamethasone results in decreased expression of VANGL1 mRNA] (PMID 20032058)
- [estradiol 3-benzoate co-treated with [the compound co-treated with Estradiol]] results in increased expression of VASH1 mRNA (PMID 32741896)
- the compound inhibits the reaction [Dexamethasone results in decreased expression of VASP mRNA] (PMID 20032058)
- [estradiol 3-benzoate co-treated with [the compound co-treated with Estradiol]] results in increased expression of VAV1 mRNA (PMID 32741896)
- [estradiol 3-benzoate co-treated with [the compound co-treated with Estradiol]] results in increased expression of VAV3 mRNA (PMID 32741896)
- [estradiol 3-benzoate co-treated with [the compound co-treated with Estradiol]] results in increased expression of VCAM1 mRNA (PMID 32741896)
- [estradiol 3-benzoate co-treated with [the compound co-treated with Estradiol]] results in increased expression of VCAN mRNA (PMID 32741896)
- [estradiol 3-benzoate co-treated with [the compound co-treated with Estradiol]] results in increased expression of VEGFD mRNA (PMID 32741896)
- Finasteride inhibits the reaction [the compound results in increased expression of VIM mRNA] (PMID 27866977)
- [Methylnitrosourea co-treated with the compound] results in increased expression of VIM mRNA (PMID 25164625)
- [Methylnitrosourea co-treated with the compound] results in increased expression of VIM protein (PMID 25164625)
- Qing Ye Dan inhibits the reaction [the compound results in increased expression of VIM mRNA] (PMID 27866977)
- Quercetin inhibits the reaction [[Methylnitrosourea co-treated with the compound] results in increased expression of VIM mRNA] (PMID 25164625)
- Quercetin inhibits the reaction [[Methylnitrosourea co-treated with the compound] results in increased expression of VIM protein] (PMID 25164625)
- swertiamarin inhibits the reaction [the compound results in increased expression of VIM mRNA] (PMID 27866977)
- VIM affects the reaction [Dibutyl Phthalate results in increased secretion of the compound] (PMID 26745512)
- [estradiol 3-benzoate co-treated with [the compound co-treated with Estradiol]] results in decreased expression of VLDLR mRNA (PMID 32741896)
- [estradiol 3-benzoate co-treated with [the compound co-treated with Estradiol]] results in increased expression of VOF16 mRNA (PMID 32741896)
- [the compound co-treated with Estradiol] results in increased expression of VOM2R73 mRNA (PMID 32741896)
- [bisphenol A co-treated with the compound] results in increased expression of VOM2R80 mRNA (PMID 26496021)
- [bisphenol A co-treated with the compound] results in increased expression of VPS33B mRNA (PMID 26496021)
- [estradiol 3-benzoate co-treated with [the compound co-treated with Estradiol]] results in increased expression of VSNL1 mRNA (PMID 32741896)
- [the compound co-treated with Estradiol] results in increased expression of VSTM2A mRNA (PMID 32741896)
- [estradiol 3-benzoate co-treated with [the compound co-treated with Estradiol]] results in decreased expression of VSTM2L mRNA (PMID 32741896)
- [estradiol 3-benzoate co-treated with [the compound co-treated with Estradiol]] results in increased expression of VTN mRNA (PMID 32741896)
- [the compound co-treated with Estradiol] results in increased expression of VWA5AL1 mRNA (PMID 32741896)
- [estradiol 3-benzoate co-treated with [the compound co-treated with Estradiol]] results in increased expression of WAS mRNA (PMID 32741896)
- [bisphenol A co-treated with the compound] results in increased expression of WDR73 mRNA (PMID 26496021)
- [the compound co-treated with Estradiol] results in increased expression of WFDC13 mRNA (PMID 32741896)
- [estradiol 3-benzoate co-treated with [the compound co-treated with Estradiol]] results in increased expression of WISP2 mRNA (PMID 32741896)
- the compound inhibits the reaction [Dexamethasone results in decreased expression of WNT4 mRNA] (PMID 20032058)
- [bisphenol A co-treated with the compound] results in increased expression of WSB1 mRNA (PMID 26496021)
- [estradiol 3-benzoate co-treated with [the compound co-treated with Estradiol]] results in increased expression of XCL1 mRNA (PMID 32741896)
- cinnamaldehyde inhibits the reaction [the compound results in increased activity of XDH protein modified form] (PMID 32628957)
- [estradiol 3-benzoate co-treated with [the compound co-treated with Estradiol]] results in increased expression of XDH mRNA (PMID 32741896)
- the compound inhibits the reaction [Dexamethasone results in increased expression of XDH mRNA] (PMID 20032058)
- [estradiol 3-benzoate co-treated with [the compound co-treated with Estradiol]] results in increased expression of ZAP70 mRNA (PMID 32741896)
- [estradiol 3-benzoate co-treated with [the compound co-treated with Estradiol]] results in increased expression of ZBP1 mRNA (PMID 32741896)
- [bisphenol A co-treated with the compound] results in decreased expression of ZBTB24 mRNA (PMID 26496021)
- [bisphenol A co-treated with the compound] results in decreased expression of ZBTB34 mRNA (PMID 26496021)
- [estradiol 3-benzoate co-treated with [the compound co-treated with Estradiol]] results in increased expression of ZBTB40 mRNA (PMID 32741896)
- [the compound co-treated with Estradiol] results in increased expression of ZBTB40 mRNA (PMID 32741896)
- [estradiol 3-benzoate co-treated with [the compound co-treated with Estradiol]] results in increased expression of ZC3H12A mRNA (PMID 32741896)
- [estradiol 3-benzoate co-treated with [the compound co-treated with Estradiol]] results in increased expression of ZC3H12D mRNA (PMID 32741896)
- [bisphenol A co-treated with the compound] results in decreased expression of ZC3HAV1L mRNA (PMID 26496021)
- [estradiol 3-benzoate co-treated with [the compound co-treated with Estradiol]] results in increased expression of ZEB2 mRNA (PMID 32741896)
- [estradiol 3-benzoate co-treated with [the compound co-treated with Estradiol]] results in increased expression of ZEB2OS mRNA (PMID 32741896)
- [bisphenol A co-treated with the compound] results in increased expression of ZFP185 mRNA (PMID 26496021)
- [bisphenol A co-treated with the compound] results in decreased expression of ZFP322A mRNA (PMID 26496021)
- the compound inhibits the reaction [Dexamethasone results in increased expression of ZFP36 mRNA] (PMID 20032058)
- [bisphenol A co-treated with the compound] results in decreased expression of ZFP382 mRNA (PMID 26496021)
- [bisphenol A co-treated with the compound] results in decreased expression of ZFP39 mRNA (PMID 26496021)
- [estradiol 3-benzoate co-treated with [the compound co-treated with Estradiol]] results in increased expression of ZFP57 mRNA (PMID 32741896)
- [bisphenol A co-treated with the compound] results in increased expression of ZFP654 mRNA (PMID 26496021)
- [bisphenol A co-treated with the compound] results in increased expression of ZFP688 mRNA (PMID 26496021)
- [bisphenol A co-treated with the compound] results in decreased expression of ZFP711 mRNA (PMID 26496021)
- [bisphenol A co-treated with the compound] results in decreased expression of ZFP775 mRNA (PMID 26496021)
- the compound inhibits the reaction [Dexamethasone results in decreased expression of ZIC4 mRNA] (PMID 20032058)
- [estradiol 3-benzoate co-treated with [the compound co-treated with Estradiol]] results in decreased expression of ZMYND12 mRNA (PMID 32741896)
- the compound inhibits the reaction [Dexamethasone results in decreased expression of ZNF689 mRNA] (PMID 20032058)
- the compound inhibits the reaction [Dexamethasone results in decreased expression of ZP3 mRNA] (PMID 20032058)
- [bisphenol A co-treated with the compound] results in decreased expression of ZRSR2 mRNA (PMID 26496021)
- [estradiol 3-benzoate co-treated with [the compound co-treated with Estradiol]] results in increased expression of ZSCAN10 mRNA (PMID 32741896)
- the compound inhibits the reaction [Dexamethasone results in increased expression of ZSCAN25 mRNA] (PMID 20032058)

Effects on cell and tissue processes:
- the compound results in decreased aerobic respiration, in Mesenteric Arteries, Muscle, Smooth, Vascular, Myocytes, Smooth Muscle, Cells, Cultured, Mitochondria, Muscle (PMID 24658017)
- [8-Bromo Cyclic Adenosine Monophosphate results in increased androgen biosynthetic process] which results in increased chemical synthesis of the compound, in Leydig Cells, Cells, Cultured (PMID 31184881)
- [di-n-hexyl phthalate results in decreased androgen biosynthetic process] which results in decreased abundance of the compound, in Testis (PMID 26934186)
- Flurbiprofen inhibits the reaction [[8-Bromo Cyclic Adenosine Monophosphate results in increased androgen biosynthetic process] which results in increased chemical synthesis of the compound], in Leydig Cells, Cells, Cultured (PMID 31184881)
- Flurbiprofen inhibits the reaction [the compound results in increased androgen biosynthetic process], in Leydig Cells, Cells, Cultured (PMID 31184881)
- Flurbiprofen inhibits the reaction [[the compound results in increased androgen biosynthetic process] which results in increased chemical synthesis of Androstane-3,17-diol], in Leydig Cells, Cells, Cultured (PMID 31184881)
- [mono-benzyl phthalate results in decreased androgen biosynthetic process] which results in decreased abundance of the compound, in Leydig Cells (PMID 31319113)
- the compound results in increased androgen biosynthetic process, in Leydig Cells, Cells, Cultured (PMID 31184881)
- [the compound results in increased androgen biosynthetic process] which results in increased chemical synthesis of Androstane-3,17-diol, in Leydig Cells, Cells, Cultured (PMID 31184881)
- [22-hydroxycholesterol affects androgen metabolic process] which results in increased abundance of the compound, in Leydig Cells, Cells, Cultured (PMID 27148549)
- [22-hydroxycholesterol affects androgen metabolic process] which results in increased secretion of the compound, in Leydig Cells (PMID 32898603)
- [8-Bromo Cyclic Adenosine Monophosphate affects androgen metabolic process] which results in increased secretion of the compound, in Leydig Cells (PMID 32898603)
- [Androstenedione affects androgen metabolic process] which results in increased abundance of the compound, in Leydig Cells, Cells, Cultured (PMID 27148549)
- [Androstenedione affects androgen metabolic process] which results in increased secretion of the compound, in Leydig Cells (PMID 32898603)
- [Dibutyl Phthalate affects androgen metabolic process] results in decreased abundance of [the compound co-treated with Androstane-3,17-diol], in Leydig Cells, Cells, Cultured (PMID 27148549)
- [Dibutyl Phthalate affects androgen metabolic process] which results in decreased abundance of the compound, in Leydig Cells, Cells, Cultured (PMID 27148549)
- Dibutyl Phthalate inhibits the reaction [[22-hydroxycholesterol affects androgen metabolic process] which results in increased abundance of the compound], in Leydig Cells, Cells, Cultured (PMID 27148549)
- Dibutyl Phthalate inhibits the reaction [[LHB protein affects androgen metabolic process] which results in increased abundance of the compound], in Leydig Cells, Cells, Cultured (PMID 27148549)
- Dibutyl Phthalate inhibits the reaction [[Pregnenolone affects androgen metabolic process] which results in increased abundance of the compound], in Leydig Cells, Cells, Cultured (PMID 27148549)
- Dibutyl Phthalate inhibits the reaction [[Progesterone affects androgen metabolic process] which results in increased abundance of the compound], in Leydig Cells, Cells, Cultured (PMID 27148549)
- Dibutyl Phthalate inhibits the reaction [[the compound affects androgen metabolic process] which results in increased abundance of Androstane-3,17-diol], in Leydig Cells, Cells, Cultured (PMID 27148549)
- [LHB protein affects androgen metabolic process] which results in increased abundance of the compound, in Leydig Cells, Cells, Cultured (PMID 27148549)
- [LHB protein affects androgen metabolic process] which results in increased secretion of the compound, in Leydig Cells (PMID 32898603)
- [monobutyl phthalate affects androgen metabolic process] results in decreased abundance of [the compound co-treated with Androstane-3,17-diol], in Leydig Cells, Cells, Cultured (PMID 27148549)
- [monobutyl phthalate affects androgen metabolic process] which results in decreased abundance of the compound, in Leydig Cells, Cells, Cultured (PMID 27148549)
- monobutyl phthalate inhibits the reaction [[LHB protein affects androgen metabolic process] which results in increased abundance of the compound], in Leydig Cells, Cells, Cultured (PMID 27148549)
- monobutyl phthalate inhibits the reaction [[the compound affects androgen metabolic process] which results in increased abundance of Androstane-3,17-diol], in Leydig Cells, Cells, Cultured (PMID 27148549)
- monobutyl phthalate promotes the reaction [[Androstenedione affects androgen metabolic process] which results in increased abundance of the compound], in Leydig Cells, Cells, Cultured (PMID 27148549)
- [[Potassium Dichromate results in increased abundance of chromium hexavalent ion] which affects androgen metabolic process] which results in decreased abundance of the compound, in Serum (PMID 33675932)
- [Pregnenolone affects androgen metabolic process] which results in increased abundance of the compound, in Leydig Cells, Cells, Cultured (PMID 27148549)
- [Progesterone affects androgen metabolic process] which results in increased abundance of the compound, in Leydig Cells, Cells, Cultured (PMID 27148549)
- [pronamide results in increased androgen metabolic process] which results in increased hydroxylation of the compound, in Microsomes, Liver (PMID 25846364)
- [[pronamide results in increased androgen metabolic process] which results in increased hydroxylation of the compound] which results in increased chemical synthesis of 16-hydroxytestosterone, in Microsomes, Liver (PMID 25846364)
- [[pronamide results in increased androgen metabolic process] which results in increased hydroxylation of the compound] which results in increased chemical synthesis of 6 beta-hydroxytestosterone, in Microsomes, Liver (PMID 25846364)
- the compound affects androgen metabolic process, in Leydig Cells, Cells, Cultured (PMID 27148549)
- [the compound affects androgen metabolic process] which results in increased abundance of Androstane-3,17-diol, in Leydig Cells, Cells, Cultured (PMID 27148549)
- [trimethyltin affects androgen metabolic process] which results in decreased secretion of the compound, in Leydig Cells (PMID 32898603)
- trimethyltin inhibits the reaction [[22-hydroxycholesterol affects androgen metabolic process] which results in increased secretion of the compound], in Leydig Cells (PMID 32898603)
- trimethyltin inhibits the reaction [[8-Bromo Cyclic Adenosine Monophosphate affects androgen metabolic process] which results in increased secretion of the compound], in Leydig Cells (PMID 32898603)
- trimethyltin inhibits the reaction [[Androstenedione affects androgen metabolic process] which results in increased secretion of the compound], in Leydig Cells (PMID 32898603)
- trimethyltin inhibits the reaction [[LHB protein affects androgen metabolic process] which results in increased secretion of the compound], in Leydig Cells (PMID 32898603)
- Spironolactone inhibits the reaction [the compound inhibits the reaction [Sorbitol results in increased apoptotic DNA fragmentation]], in Embryo, Mammalian, Heart, Myocytes, Cardiac, Cell Line (PMID 20609311)
- the compound deficiency results in increased apoptotic DNA fragmentation, in Testis, Spermatozoa (PMID 8060308)
- the compound inhibits the reaction [Sorbitol results in increased apoptotic DNA fragmentation], in Embryo, Mammalian, Heart, Myocytes, Cardiac, Cell Line (PMID 20609311)
- acetyl-aspartyl-glutamyl-valyl-aspartal inhibits the reaction [the compound results in increased apoptotic process], in Myocytes, Cardiac, Cell Line (PMID 25673179)
- Flutamide inhibits the reaction [the compound inhibits the reaction [Streptozocin results in increased apoptotic process]], in Insulin-Secreting Cells (PMID 16293769)
- Losartan inhibits the reaction [the compound results in increased apoptotic process], in Myocytes, Cardiac, Cell Line (PMID 25673179)
- [nodularin results in decreased chemical synthesis of the compound] which results in increased apoptotic process, in Testis, Spermatogonia (PMID 12112309)
- the compound deficiency results in increased apoptotic process, in Testis, Spermatozoa (PMID 8060308)
- the compound inhibits the reaction [APP protein modified form results in increased apoptotic process], in Hippocampus, Neurons, Cells, Cultured (PMID 20561156)
- the compound inhibits the reaction [Diethylstilbestrol results in increased apoptotic process], in Spermatids (PMID 12477725)
- the compound inhibits the reaction [ethylene dimethanesulfonate results in increased apoptotic process], in Seminiferous Tubules (PMID 7628362)
- the compound inhibits the reaction [Staurosporine results in increased apoptotic process], in Hippocampus, Neurons, Cells, Cultured (PMID 20561156)
- the compound inhibits the reaction [Streptozocin results in increased apoptotic process], in Insulin-Secreting Cells (PMID 16293769)
- the compound results in increased apoptotic process, in Myocytes, Cardiac, Cell Line (PMID 25673179)
- the compound results in decreased behavioral response to pain, in Lower Extremity (PMID 17720801)
- Estradiol promotes the reaction [the compound inhibits the reaction [Corticosterone results in increased cell death]], in PC12 Cells (PMID 29625166)
- [ethylene dimethanesulfonate results in increased cell death] which results in decreased abundance of the compound, in Testis, Leydig Cells (PMID 2544411, 8060308)
- [the compound co-treated with Estradiol co-treated with ethylene dimethanesulfonate] results in increased cell death, in Seminiferous Tubules, Epithelial Cells (PMID 2170315)
- the compound inhibits the reaction [Corticosterone results in increased cell death], in PC12 Cells (PMID 29625166)
- the compound promotes the reaction [Estradiol inhibits the reaction [Corticosterone results in increased cell death]], in PC12 Cells (PMID 29625166)
- the compound results in decreased cell death, in Prostate (PMID 6483690)
- the compound results in decreased cell differentiation, in Spermatogonia (PMID 12755992)
- [bisphenol A co-treated with the compound] results in increased cell population proliferation, in Prostate, Epithelial Cells (PMID 26496021)

Compound: Testosterone (MeSH D013739)
